NFATC1: innate immunity interactions
Curated in InnateDB. Organism: Homo sapiens.

- CSF2 interacts with NFATC1 (physical association; CSF2 dna). chromatin immunoprecipitation assay, T cell, T-lymphocyte cell line, PMID 16498406
- Complex of 3 interactors (physical association). electrophoretic mobility supershift assay, T cell, leukemia cell line, PMID 12218129
- Complex of 3 interactors (physical association; EGR1 dna). pull down, T cell, T-lymphocyte cell line, PMID 12560487
- Complex of 3 interactors (physical interaction; TNF dna). DNase I footprinting, PMID 16027109; electrophoretic mobility shift assay, PMID 16027109
- IL2 interacts with NFATC1 (physical association; IL2 dna). unspecified method, PMID 8441422; chromatin immunoprecipitation assay, T cell, T-lymphocyte cell line, PMID 20557936; chromatin immunoprecipitation assay, T cell, T-lymphocyte cell line, PMID 16498406
- IL3 interacts with NFATC1 (physical association; IL3 dna). chromatin immunoprecipitation assay, T cell, T-lymphocyte cell line, PMID 16498406
- NFATC1 interacts with APOBEC3F (physical association; APOBEC3F dna). chromatin immunoprecipitation assay, T cell, T-lymphoblastic leukemia cell line, PMID 21078663
- NFATC1 interacts with CD40LG (physical association; CD40LG dna). chromatin immunoprecipitation assays, B cell, diffuse large B-cell lymphoma cell, PMID 16099873
- NFATC1 interacts with CTSK (physical association; CTSK dna). chromatin immunoprecipitation assay, osteoclast, peripheral blood mononuclear cell, PMID 15304486
- NFATC1 interacts with CX3CR1 (physical association; CX3CR1 dna). chromatin immunoprecipitation assay, mononuclear cell, peripheral blood, PMID 15347678
- NFATC1 interacts with Cd40lg (physical association; Cd40lg dna). electrophoretic mobility supershift assay, T cell, T-lymphocyte cell line, PMID 11254715
- NFATC1 interacts with EGR1 (physical association; EGR1 dna). anti bait coimmunoprecipitation, T cell, T-lymphocyte cell line, PMID 19915002; pull down, PMID 12560487
- NFATC1 interacts with EGR4 (physical association). pull down, PMID 12560487
- NFATC1 interacts with FOXP3 (physical association; NFATC1 dna). chromatin immunoprecipitation assays, T cell, peripheral blood, PMID 19564342
- NFATC1 interacts with IL10 (physical association; IL10 dna). chromatin immunoprecipitation assay, B cell, peripheral blood, PMID 21398617
- NFATC1 interacts with IL13 (physical association; IL13 dna). chromatin immunoprecipitation assay, B cell, peripheral blood, PMID 21398617; chromatin immunoprecipitation assay, CD4-positive, alpha-beta T cell, umbilical cord, PMID 21989417; chromatin immunoprecipitation assay, lymphocyte, T-lymphocyte cell line, PMID 23796028
- NFATC1 interacts with IL4 (physical association; IL4 dna). unspecified method, PMID 8524816; electrophoretic mobility supershift assay, T cell, T-lymphocyte cell line, PMID 19915002; chromatin immunoprecipitation assay, B cell, peripheral blood, PMID 21398617; chromatin immunoprecipitation assay, CD4-positive, alpha-beta T cell, umbilical cord, PMID 21989417
- NFATC1 interacts with IL5 (physical association; IL5 dna). chromatin immunoprecipitation assay, B cell, peripheral blood, PMID 21398617
- NFATC1 interacts with IL5 (physical association; IL5 dna). electrophoretic mobility supershift assay, T cell, acute lymphoblastic leukemia cell, PMID 10582349
- NFATC1 interacts with IRF8 (physical association). anti bait coimmunoprecipitation, monocyte, peripheral blood, PMID 19718038
- NFATC1 interacts with NFATC2 (physical association; NFATC1 dna). chromatin immunoprecipitation assays, T cell, peripheral blood, PMID 19564342
- NFATC1 interacts with REL (physical association). anti tag coimmunoprecipitation, B cell, diffuse large B-cell lymphoma cell, PMID 16099873
- NFATC1 physically associates with NFATC1 (physical association; NFATC1 dna, NFATC1 dna). chromatin immunoprecipitation assays, T cell, peripheral blood, PMID 19564342
- NFATC1 physically interacts with ELF1 (physical interaction). pull down, PMID 9094628
- NFATC1 physically interacts with ETS1 (physical interaction). pull down, PMID 9094628
- NFATC1 physically interacts with IL2 (physical interaction; IL2 dna). electrophoretic mobility shift assay, PMID 12560487